Compound: Coleonol
KEGG compound C09076
Also called: Colforsin; Forskolin

Properties
Formula: C22H34O7
Exact mass: 410.2305
Mol weight: 410.50

Classification
Lipids > PR  Prenol lipids > PR01 Isoprenoids > PR0104 C20 isoprenoids (diterpenes) > PR010403 Labdane and halimane diterpenoids
Phytochemical compounds > Terpenoids > Diterpenoids (C20) > Others

Comment
Same as: D03584

Cross-references
CAS: 66575-29-9
PubChem: 11268
ChEBI: 42471
LIPIDMAPS: LMPR0104030004
KNApSAcK: C00003416
PDB-CCD: FOK[PDBj]
J-GLOBAL: J22.273I
